RHEA:42816: (5Z,8Z,11Z,14Z)-eicosatetraenoyl-CoA + cholesterol = cholesteryl (5Z,8Z,11Z,14Z)-eicosatetraenoate + CoA

Left side:
- (5Z,8Z,11Z,14Z)-eicosatetraenoyl-CoA [arachidonoyl-CoA(4−)]: CHEBI:57368; formula C41H62N7O17P3S, charge -4; SMILES CCCCC/C=C\C/C=C\C/C=C\C/C=C\CCCC(=O)SCCNC(=O)CCNC(=O)[C@H](O)C(C)(C)COP(=O)([O-])OP(=O)([O-])OC[C@H]1O[C@@H](n2cnc3c(N)ncnc32)[C@H](O)[C@@H]1OP(=O)([O-])[O-]
- cholesterol: CHEBI:16113; formula C27H46O, charge 0; SMILES CC(C)CCC[C@@H](C)[C@H]1CC[C@H]2[C@@H]3CC=C4C[C@@H](O)CC[C@]4(C)[C@H]3CC[C@]12C
Right side:
- cholesteryl (5Z,8Z,11Z,14Z)-eicosatetraenoate [cholesteryl arachidonate]: CHEBI:82751; formula C47H76O2, charge 0; SMILES CCCCC/C=C\C/C=C\C/C=C\C/C=C\CCCC(=O)O[C@H]1CC[C@@]2(C)C(=CC[C@H]3[C@@H]4CC[C@H]([C@H](C)CCCC(C)C)[C@@]4(C)CC[C@@H]32)C1
- CoA [coenzyme A(4−)]: CHEBI:57287; formula C21H32N7O16P3S, charge -4; SMILES CC(C)(COP(=O)([O-])OP(=O)([O-])OC[C@H]1O[C@@H](n2cnc3c(N)ncnc32)[C@H](O)[C@@H]1OP(=O)([O-])[O-])[C@@H](O)C(=O)NCCC(=O)NCCS
Reaction SMILES (left to right): CCCCC/C=C\C/C=C\C/C=C\C/C=C\CCCC(=O)SCCNC(=O)CCNC(=O)[C@H](O)C(C)(C)COP(=O)([O-])OP(=O)([O-])OC[C@H]1O[C@@H](N2C=NC3=C2N=CN=C3N)[C@H](O)[C@@H]1OP(=O)([O-])[O-].[H][C@@]12C/C=C3/C[C@@H](O)CC[C@]3(C)[C@@]1([H])CC[C@@]1(C)[C@@]2([H])CC[C@]1([H])[C@H](C)CCCC(C)C>>[H][C@@]12C/C=C3/C[C@@H](OC(=O)CCC/C=C\C/C=C\C/C=C\C/C=C\CCCCC)CC[C@]3(C)[C@@]1([H])CC[C@@]1(C)[C@@]2([H])CC[C@]1([H])[C@H](C)CCCC(C)C.CC(C)(COP(=O)([O-])OP(=O)([O-])OC[C@H]1O[C@@H](N2C=NC3=C2N=CN=C3N)[C@H](O)[C@@H]1OP(=O)([O-])[O-])[C@@H](O)C(=O)NCCC(=O)NCCS
Status: approved, chemically balanced.
Gene Ontology function: GO:0034736 cholesterol O-acyltransferase activity
Specific form of: an acyl-CoA + cholesterol = a cholesterol ester + CoA (RHEA:17729)

Enzymes curated in Swiss-Prot (10 proteins, 6 organisms):
- Homo sapiens (Human): SOAT2, Sterol O-acyltransferase 2 (O75908; physiological direction left-to-right; experimental; PMID:11294643); SOAT1, Sterol O-acyltransferase 1 (P35610; physiological direction left-to-right; experimental; PMID:9020103)
- Chlorocebus aethiops (Green monkey) (Cercopithecus aethiops): SOAT2, Sterol O-acyltransferase 2 (O77759; physiological direction left-to-right; by similarity); SOAT1, Sterol O-acyltransferase 1 (O77760; physiological direction left-to-right; by similarity)
- Cricetulus griseus (Chinese hamster) (Cricetulus barabensis griseus): SOAT1, Sterol O-acyltransferase 1 (Q60457; physiological direction left-to-right; by similarity)
- Macaca fascicularis (Crab-eating macaque) (Cynomolgus monkey): SOAT1, Sterol O-acyltransferase 1 (O77761; physiological direction left-to-right; by similarity)
- Mus musculus (Mouse): Soat2, Sterol O-acyltransferase 2 (O88908; physiological direction left-to-right; by similarity); Soat1, Sterol O-acyltransferase 1 (Q61263; physiological direction left-to-right; by similarity)
- Rattus norvegicus (Rat): Soat1, Sterol O-acyltransferase 1 (O70536; physiological direction left-to-right; by similarity); Soat2, Sterol O-acyltransferase 2 (Q7TQM4; physiological direction left-to-right; by similarity)

Literature: PMID:11294643, PMID:9020103
